RHEA:30351: pyrrole-2-carboxylate monooxygenase

Enzyme classification: EC 1.14.13.130, pyrrole-2-carboxylate monooxygenase
Equation: pyrrole-2-carboxylate + NADH + O2 + H(+) = 5-hydroxypyrrole-2-carboxylate + NAD(+) + H2O
Left side:
- pyrrole-2-carboxylate: CHEBI:27660; formula C5H4NO2, charge -1; SMILES O=C([O-])c1ccc[nH]1
- NADH [NADH(2−)]: CHEBI:57945; formula C21H27N7O14P2, charge -2; SMILES NC(=O)C1=CN([C@@H]2O[C@H](COP(=O)([O-])OP(=O)([O-])OC[C@H]3O[C@@H](n4cnc5c(N)ncnc54)[C@H](O)[C@@H]3O)[C@@H](O)[C@H]2O)C=CC1
- O2 [dioxygen]: CHEBI:15379; formula O2, charge 0; SMILES O=O
- H(+) [hydron]: CHEBI:15378; formula H, charge 1; SMILES [H+]
Right side:
- 5-hydroxypyrrole-2-carboxylate: CHEBI:62210; formula C5H4NO3, charge -1; SMILES O=C([O-])c1ccc(O)[nH]1
- NAD(+) [NAD(1−)]: CHEBI:57540; formula C21H26N7O14P2, charge -1; SMILES NC(=O)c1ccc[n+]([C@@H]2O[C@H](COP(=O)([O-])OP(=O)([O-])OC[C@H]3O[C@@H](n4cnc5c(N)ncnc54)[C@H](O)[C@@H]3O)[C@@H](O)[C@H]2O)c1
- H2O [water]: CHEBI:15377; formula H2O, charge 0; SMILES O
Reaction SMILES (left to right): O=C([O-])C1=CC=CN1.NC(=O)C1=CN([C@@H]2O[C@H](COP(=O)([O-])OP(=O)([O-])OC[C@H]3O[C@@H](N4C=NC5=C4N=CN=C5N)[C@H](O)[C@@H]3O)[C@@H](O)[C@H]2O)C=CC1.O=O.[H+]>>O=C([O-])C1=CC=C(O)N1.NC(=O)C1=CC=C[N+]([C@@H]2O[C@H](COP(=O)([O-])OP(=O)([O-])OC[C@H]3O[C@@H](N4C=NC5=C4N=CN=C5N)[C@H](O)[C@@H]3O)[C@@H](O)[C@H]2O)=C1.[H]O[H]
Status: approved, chemically balanced.
Gene Ontology function: GO:0034938 pyrrole-2-carboxylate monooxygenase (NADH) activity
Cross-references: MetaCyc RXN-12222; KEGG R09586

Enzymes curated in Swiss-Prot (1 proteins, 1 organisms):
- Arthrobacter sp. (strain Py1): Pyrrole-2-carboxylate oxygenase (P37365; experimental; PMID:8011178)

Literature: PMID:8011178, PMID:9395321
